MNXR187457: reaction in the MetaNetX namespace

Reaction: 2 H(+) (MNXM1) + nocardicin C (MNXM64823) + 4 Reduced-ferredoxins (MNXM681091) + 2 O2 (MNXM735438) = 4 Oxidized-ferredoxins (MNXM588581) + nocardicin A (MNXM736791) + 3 H2O (WATER)
Mass and charge balanced.
EC numbers: 1.14.15.M5

The same reaction in each source database:
- ModelSEED rxn47464: 2 O2 + 3 H+ + Nocardicin C + 4 Reduced-ferredoxins = 3 H2O + Nocardicin A + 4 Oxidized-ferredoxins
